Organism: Homo sapiens

Regulation collected from pathway and interaction resources:
- IL4 (Interleukin-4) activates [this gene product] [CellCall, CellChatDB, CellTalkDB, Cui2007, DIP, DLRP, EMBRACE, Fantom5, Guide2Pharma, HINT, HPMR, HPRD, InnateDB, IntAct, KEGG, Kirouac2010, Lit-BM-17, NetPath, Ramilowski2015, SIGNOR, SPIKE, STRING, SignaLink3, UniProt, Wang, connectomeDB2020, iTALK, scConnect; PMID 791837811786020, 7918378, 10219247, 7721786, 9874253, 11786020, 18243101, 2278997, 2307934, 23597562, 31387945, 8266078, 8639787, 11815609, 21889455, 118, 10850446, 12704343, 18852293, 17145710, 17312100, 23331499]
- SOCS1 (Suppressor of cytokine signaling 1) inhibits [this gene product] [NCI-PID, Wang; PMID 10201892, 10950967, 12459556, 1948049, 7721786, 7822337, 7973658, 8134361, 8458387, 8609418, 8624802, 8992992, 9013879, 9380721, 9799097]
- IL13 (Interleukin-13) activates [this gene product] [CellCall, CellTalkDB, DIP, DLRP, EMBRACE, Fantom5, Guide2Pharma, HINT, HPMR, HPRD, InnateDB, NetPath, Ramilowski2015, SIGNOR, STRING, UniProt, Wang, connectomeDB2020, iTALK, scConnect; PMID 1270434311709750, 8920992, 7721786, 11313257, 18243101, 22952195, 26554818, 33961781, 12704343, 11709756, 8910586, 12, 19880493]
- SOCS5 (Suppressor of cytokine signaling 5) inhibits [this gene product] [HPRD, NCI-PID, NetPath, Wang; PMID 12242343, 12459556, 1948049, 7822337, 7973658, 8134361, 8458387, 8624802, 9380721, 9799097]
- STAT6 (Signal transducer and activator of transcription 6) activates [this gene product] [BioGRID, HINT, HPRD, InnateDB, IntAct, LMPID, Lit-BM-17, NetPath, SPIKE, Wang; PMID 9651359, 11313257, 21268015, 9392697, 15661890, 8816495, 9712048, 10358772]
- IL13RA1 (Interleukin-13 receptor subunit alpha-1) activates [this gene product] [Cui2007, HINT, HPRD, InnateDB, Lit-BM-17, NetPath, SignaLink3, Wang; PMID 18243101, 26554818, 8910586, 16682236, 23331499]
- JAK1 (Tyrosine-protein kinase JAK1) activates [this gene product] [HINT, HPRD, InnateDB, KEGG, NetPath, PhosphoPoint, SPIKE, Wang; PMID 12133952, 12223527, 33961781, 11127821, 10856136]
- PTPN6 (Tyrosine-protein phosphatase non-receptor type 6) inhibits [this gene product] [HINT, HPRD, InnateDB, NetPath, Wang; PMID 11714803, 9392697, 9065461]
- JAK2 (Tyrosine-protein kinase JAK2) acts on [this gene product] [HINT, HPRD, InnateDB, NetPath, PhosphoPoint, SPIKE, Wang; PMID 12223527, 8609418]
- JAK3 (Tyrosine-protein kinase JAK3) acts on [this gene product] [HPRD, InnateDB, NetPath, PhosphoPoint, SPIKE, Wang; PMID 7538655, 12207328]
- FES (Tyrosine-protein kinase Fes/Fps) acts on [this gene product] [HPRD, NetPath, PhosphoPoint, SPIKE, Wang; PMID 7518439]
- IL21 (Interleukin-21) acts on [this gene product] [CellCall, Cellinker; PMID 21058223]
- MYC (Myc proto-oncogene protein) inhibits [this gene product] [SPIKE; PMID 17093053]
- PRKCZ (Protein kinase C zeta type) acts on [this gene product] [HPRD, NetPath, PhosphoPoint, SPIKE, Wang; PMID 15526032]
- Signalling regulators without a cited paper, each inhibits [this gene product]: CBL, CBLB, CBLC, SOCS2, SOCS3, SOCS4, SOCS7 [Wang]; IL13RA2 [Cui2007, Wang]
- Signalling regulators without a cited paper, each activates [this gene product]: IL2, TP73 [Wang]
- STAT6 (Signal transducer and activator of transcription 6) induces transcription of [this gene product] [ExTRI, KEGG, PAZAR; PMID 8810328, 21828071]
- AR (Androgen receptor) regulates transcription of [this gene product] [HTRIdb; PMID 20610535]
- FOXP3 (Forkhead box protein P3) regulates transcription of [this gene product] [HTRIdb; PMID 20554955]
- Transcription factors without a cited paper, each regulates transcription of [this gene product]: FOS, GATA3 [KEGG, PAZAR, DoRothEA confidence A]; MAF, NFKB1 [KEGG, ReMap, DoRothEA confidence B]; STAT5B [ARACNe-GTEx, KEGG, ReMap, DoRothEA confidence B]
- Small molecules without a cited paper, each acts on [this gene product]: 5329102 [CancerDrugsDB]
- Binding partners, no direction known: ARIH2 [HPRD, SPIKE; PMID 16169070]; CD40 [HPRD, InnateDB, NetPath; PMID 12207328]; DOK2 [HPRD, NetPath, SPIKE, Wang; PMID 10856136, 7499365]; [this gene product] [AlzPathway, NetPath; PMID 19388208, 11714803, 16682236, 19783684, 7721786, 8124718, 8266078]; INPP5D [HPRD, NetPath, SPIKE, Wang; PMID 11714803]; JUN [KEGG]; KITLG [KEGG]; NFATC1 [KEGG]; PTPN11 [HPRD, NetPath; PMID 11714803]; STAT5A [KEGG]; SYK [NetPath, SPIKE; PMID 19783684]

Intercellular roles and location: adhesion, cell adhesion, cell surface, extracellular, intracellular, ligand, plasma membrane, plasma membrane transmembrane, receptor, secreted, transmembrane, transmembrane predicted
SIGNOR pathways: Macrophage polarization; Multiple sclerosis
NetPath pathways: Interleukin-4 (IL-4)
SignaLink pathways: JAK/STAT

Target: IL4R
Identifier: P24394
Protein name: Interleukin-4 receptor subunit alpha